Relations of Homo sapiens ALPI in Recon X, through Pathway Commons
These relations were computed from reaction records, so a cited paper may support only one of the underlying steps.

ALPI catalyses a step that follows the step catalysed by AACS [PMID 3741411, 6884990, 10884298, 12239217, 12543708, 12623130 and 1 more]; AANAT [PMID 3741411, 6884990, 8661026, 10884298, 12239217, 12543708 and 1 more]; ACAT2 [PMID 3741411, 6884990, 10884298, 12239217, 12543708, 15026425]; ACOT12 [PMID 3741411, 6109001, 6884990, 10884298, 12239217, 12543708 and 3 more]; ACOT6 [PMID 3741411, 6884990, 9153233, 10092594, 10578051, 10817395 and 10 more]; ACSL1 [PMID 3741411, 6884990, 10884298, 12239217, 12543708, 15026425 and 1 more]; ACSL3 [PMID 3741411, 6884990, 10884298, 12239217, 12543708, 15026425 and 1 more]; ACSL4 [PMID 3741411, 6884990, 10884298, 12239217, 12543708, 15026425 and 1 more]; AGPAT1 [PMID 3741411, 6884990, 10884298, 12239217, 12543708, 15026425]; AGPAT2 [PMID 3741411, 6884990, 10884298, 12239217, 12543708, 15026425]; AGPAT4 [PMID 3741411, 6884990, 10884298, 12239217, 12543708, 15026425]; AGPAT5 [PMID 3741411, 6884990, 10884298, 12239217, 12543708, 15026425]; ALDH1A3 [PMID 3741411, 6884990, 10884298, 12239217, 12543708, 12810727 and 1 more]; ALDH3A1 [PMID 3741411, 6884990, 10884298, 12239217, 12543708, 12810727 and 1 more]; ALDH3B1 [PMID 3741411, 6884990, 10884298, 12239217, 12543708, 12810727 and 1 more]; ALDH3B2 [PMID 3741411, 6884990, 10884298, 12239217, 12543708, 12810727 and 1 more]; ALDOB [PMID 2996495, 3042787, 6284103, 6298387, 6765112, 12626877]; ALDOC [PMID 2996495, 3042787, 6284103, 6298387, 6765112, 12626877]; BAAT [PMID 3741411, 6884990, 9153233, 10092594, 10578051, 10817395 and 11 more]; CFAP410 [PMID 340460, 2115809, 2923620, 3042787, 3338458, 8401296 and 6 more]; CHAT [PMID 3741411, 6884990, 10861222, 10884298, 12239217, 12543708 and 1 more]; CMAS [PMID 1964451, 2249689, 9689047, 10052592]; COASY [PMID 3741411, 6884990, 10884298, 12239217, 12543708, 15026425]; CPT1A [PMID 44, 1988962, 3741411, 3955080, 6884990, 7551818 and 36 more]; CPT1B [PMID 44, 1988962, 3741411, 3955080, 6884990, 7551818 and 36 more].
ALPI catalyses a step that follows the step catalysed by CPT1C [PMID 44, 1988962, 3741411, 3955080, 6884990, 7551818 and 36 more]; CPT2 [PMID 44, 1988962, 3741411, 3955080, 6884990, 7551818 and 36 more]; DGAT1 [PMID 3741411, 6884990, 10884298, 11481335, 12239217, 12543708 and 1 more]; DGAT2 [PMID 3741411, 6884990, 10884298, 11481335, 12239217, 12543708 and 1 more]; ELOVL4 [PMID 3741411, 6884990, 10884298, 11138005, 12239217, 12543708 and 2 more]; ENPP1 [PMID 3741411, 6884990, 10884298, 12239217, 12543708, 15026425]; FASN [PMID 2669958, 3741411, 6884990, 10884298, 11756679, 12239217 and 3 more]; GAD1 [PMID 3741411, 6884990, 10884298, 12239217, 12543708, 15026425]; GAD2 [PMID 3741411, 6884990, 10884298, 12239217, 12543708, 15026425]; GNPAT [PMID 3741411, 6884990, 9459311, 10884298, 12239217, 12543708 and 1 more]; GNPNAT1 [PMID 3741411, 6884990, 10884298, 12239217, 12543708, 15026425]; GPAT4 [PMID 3741411, 6884990, 10884298, 12239217, 12543708, 15026425]; GPD1 [PMID 3042787, 7772607, 11385633]; GPD2 [PMID 1924964, 2009071, 2884217, 3042787, 3741411, 6884990 and 8 more]; HIBCH [PMID 3741411, 6884990, 8824301, 10884298, 12239217, 12543708 and 1 more]; HMGCR [PMID 3741411, 6833883, 6884990, 10884298, 12239217, 12543708 and 3 more]; HMGCS1 [PMID 1358203, 3741411, 6884990, 10884298, 12239217, 12543708 and 1 more]; HMGCS2 [PMID 1358203, 3741411, 6884990, 10884298, 12239217, 12543708 and 1 more]; IDH1 [PMID 1735445, 1988962, 2355017, 3741411, 6361812, 6884990 and 5 more]; IDH2 [PMID 1735445, 1988962, 2355017, 3741411, 6361812, 6884990 and 5 more]; LEFTY1 [PMID 438652, 3741411, 6173037, 6884990, 10749848, 10884298 and 3 more]; MARK1 [PMID 340460, 2115809, 2923620, 3042787, 3338458, 8401296 and 6 more]; MOGAT1 [PMID 3741411, 6884990, 10884298, 12239217, 12543708, 15026425]; MOGAT2 [PMID 3741411, 6884990, 10884298, 12239217, 12543708, 15026425]; NUDT12 [PMID 3741411, 6884990, 10884298, 12239217, 12543708, 15026425].
ALPI catalyses a step that follows the step catalysed by PFKL [PMID 340460, 2115809, 2923620, 3042787, 3338458, 8401296 and 6 more]; PFKM [PMID 340460, 2115809, 2923620, 3042787, 3338458, 8401296 and 6 more]; PFKP [PMID 340460, 2115809, 2923620, 3042787, 3338458, 8401296 and 6 more]; PIGW [PMID 3741411, 6884990, 10884298, 12239217, 12543708, 14517336 and 1 more]; PNPO [PMID 2198022, 3042787, 4052378, 4084320, 6952783, 10214945 and 2 more]; PYCR1 [PMID 438652, 3741411, 6173037, 6884990, 10749848, 10884298 and 3 more]; PYCR2 [PMID 438652, 3741411, 6173037, 6884990, 10749848, 10884298 and 3 more]; PYCR3 [PMID 438652, 3741411, 6173037, 6884990, 10749848, 10884298 and 3 more]; QPRT [PMID 422125, 1577759, 1964451, 2249689, 4288894, 4803836 and 2 more]; RRM1 [PMID 1324004, 2206910, 3741411, 6884990, 10884298, 12239217 and 7 more]; RRM2 [PMID 1324004, 2206910, 3741411, 6884990, 10884298, 12239217 and 7 more]; RRM2B [PMID 1324004, 2206910, 3741411, 6884990, 10884298, 12239217 and 7 more]; SAT1 [PMID 3741411, 6884990, 10884298, 12239217, 12543708, 12803540 and 1 more]; SAT2 [PMID 3741411, 6884990, 10884298, 12239217, 12543708, 12803540 and 1 more]; SLC10A2 [PMID 3741411, 6469982, 6884990, 7592981, 8132774, 9109432 and 5 more]; SLC25A16 [PMID 3741411, 6884990, 10884298, 12239217, 12543708, 14598172 and 1 more]; SLC27A2 [PMID 3741411, 6884990, 10884298, 12239217, 12543708, 15026425]; SLC33A1 [PMID 3741411, 6884990, 10884298, 12239217, 12543708, 15026425]; SLC35A1 [PMID 1964451, 2249689, 9010752, 9644260, 10052592, 12759756]; SLC36A1 [PMID 3741411, 6884990, 10884298, 12239217, 12543708, 15026425 and 5 more]; SLC6A6 [PMID 1324004, 2206910, 3741411, 6884990, 8010975, 10884298 and 8 more]; SLC7A9 [PMID 3741411, 6884990, 10884298, 11076394, 11076396, 12239217 and 3 more]; SLCO1A2 [PMID 3741411, 6884990, 9007731, 9334206, 10884298, 12239217 and 3 more]; SLCO1B1 [PMID 3741411, 6884990, 9007731, 9334206, 10884298, 12239217 and 3 more]; SLCO4A1 [PMID 3741411, 6884990, 9007731, 9334206, 10884298, 12239217 and 3 more].
ALPI catalyses a step that follows the step catalysed by SOAT1 [PMID 3741411, 6884990, 8407899, 10884298, 12239217, 12543708 and 2 more]; SOAT2 [PMID 3741411, 6884990, 10884298, 12239217, 12543708, 15026425]; SPTLC1 [PMID 3741411, 6884990, 10884298, 12239217, 12543708, 15026425]; SPTLC2 [PMID 3741411, 6884990, 10884298, 12239217, 12543708, 15026425].
ALPI catalyses a step that precedes the step catalysed by AACS [PMID 3741411, 6884990, 10843999, 10884298, 12239217, 12543708 and 2 more]; ABCB11 [PMID 3741411, 6884990, 9738950, 9806540, 9813153, 10884298 and 3 more]; ACAT2 [PMID 3741411, 6884990, 10884298, 12239217, 12543708, 15026425]; ACLY [PMID 2295639, 3741411, 6884990, 10884298, 12239217, 12543708 and 1 more]; ACOT12 [PMID 238571, 2901103, 3741411, 6884990, 10843999, 10884298 and 4 more]; ACOT6 [PMID 3741411, 6884990, 9153233, 10092594, 10578051, 10817395 and 10 more]; ACSBG2 [PMID 3741411, 6884990, 10884298, 12239217, 12543708, 15026425 and 2 more]; ACSL1 [PMID 1531127, 3741411, 6884990, 10884298, 12239217, 12543708 and 2 more]; ACSL3 [PMID 1531127, 3741411, 6884990, 10884298, 12239217, 12543708 and 2 more]; ACSL4 [PMID 3741411, 6884990, 10884298, 12239217, 12543708, 15026425 and 1 more]; ACSL5 [PMID 1531127, 3741411, 6884990, 10884298, 12239217, 12543708 and 1 more]; ACSS2 [PMID 3741411, 6884990, 10843999, 10884298, 12239217, 12543708 and 2 more]; ALDH1A3 [PMID 3741411, 6884990, 10884298, 12239217, 12543708, 12810727 and 1 more]; ALDH3A1 [PMID 3741411, 6884990, 10884298, 12239217, 12543708, 12810727 and 1 more]; ALDH3B1 [PMID 3741411, 6884990, 10884298, 12239217, 12543708, 12810727 and 1 more]; ALDH3B2 [PMID 3741411, 6884990, 10884298, 12239217, 12543708, 12810727 and 1 more]; BAAT [PMID 3741411, 6884990, 9153233, 10092594, 10578051, 10817395 and 11 more]; CHAT [PMID 3741411, 6884990, 10861222, 10884298, 12239217, 12543708 and 1 more]; CPT1A [PMID 44, 3741411, 3955080, 6884990, 7551818, 7977144 and 34 more]; CPT1B [PMID 44, 3741411, 3955080, 6884990, 7551818, 7977144 and 34 more]; CPT1C [PMID 44, 3741411, 3955080, 6884990, 7551818, 7977144 and 34 more]; CPT2 [PMID 44, 3741411, 3955080, 6884990, 7551818, 7977144 and 34 more]; ENPP1 [PMID 3741411, 6884990, 10884298, 12239217, 12543708, 15026425]; FASN [PMID 3741411, 6884990, 10884298, 11756679, 12239217, 12543708 and 2 more]; GLYCTK [PMID 3741411, 4561013, 6884990, 10884298, 12239217, 12543708 and 2 more].
ALPI catalyses a step that precedes the step catalysed by GPD2 [PMID 1924964, 2009071, 2884217, 3741411, 6884990, 7341659 and 5 more]; IDH1 [PMID 1735445, 1988962, 2355017, 3741411, 6361812, 6884990 and 5 more]; IDH2 [PMID 1735445, 1988962, 2355017, 3741411, 6361812, 6884990 and 5 more]; LEFTY1 [PMID 438652, 3741411, 6173037, 6884990, 10749848, 10884298 and 3 more]; NUDT12 [PMID 3741411, 6884990, 10884298, 12239217, 12543708, 15026425]; PYCR1 [PMID 438652, 3741411, 6173037, 6884990, 10749848, 10884298 and 3 more]; PYCR2 [PMID 438652, 3741411, 6173037, 6884990, 10749848, 10884298 and 3 more]; PYCR3 [PMID 438652, 3741411, 6173037, 6884990, 10749848, 10884298 and 3 more]; QPRT [PMID 422125, 1577759, 1964451, 2249689, 4288894, 4803836 and 2 more]; SLC25A16 [PMID 3741411, 6884990, 10884298, 12239217, 12543708, 14598172 and 1 more]; SLC27A2 [PMID 3741411, 6884990, 10884298, 11591435, 12239217, 12543708 and 5 more]; SLC27A3 [PMID 3741411, 6884990, 10884298, 12239217, 12543708, 15026425 and 4 more]; SLC27A4 [PMID 9, 2009, 3741411, 6884990, 10518211, 10884298 and 9 more]; SLC27A5 [PMID 3741411, 6884990, 10884298, 12239217, 12543708, 15026425 and 4 more]; SLC27A6 [PMID 3741411, 6884990, 10884298, 12239217, 12543708, 15026425 and 4 more]; SLC35A1 [PMID 1964451, 2249689, 9010752, 9644260, 10052592, 12759756]; SLC6A6 [PMID 3741411, 6884990, 8010975, 10884298, 12239217, 12543708 and 2 more]; SLC7A9 [PMID 3741411, 6884990, 10884298, 11076394, 11076396, 12239217 and 3 more]; SLCO1A2 [PMID 3741411, 6884990, 9007731, 9334206, 10884298, 12239217 and 3 more]; SLCO1B1 [PMID 3741411, 6884990, 9007731, 9334206, 10884298, 12239217 and 3 more]; SLCO4A1 [PMID 3741411, 6884990, 9007731, 9334206, 10884298, 12239217 and 3 more].
ALPI controls consumption of 3-methoxy-4-hydroxyphenylglycolaldehyde [PMID 17379813, 18621017]; CMP-N-acetyl-beta-neuraminate(2-) [PMID 1964451, 2249689, 10052592]; CMP-N-glycoloyl-beta-neuraminate(2-) [PMID 1964451, 2249689, 10052592]; choloyl-CoA(4-) [PMID 3741411, 6884990, 10884298, 12239217, 12543708, 15026425]; coenzyme A(4-) [PMID 3741411, 6884990, 10884298, 12239217, 12543708, 15026425]; glycerone phosphate(2-) [PMID 3042787]; taurine [PMID 3741411, 6884990, 10884298, 12239217, 12543708, 15026425]; taurocholate [PMID 3741411, 6884990, 10884298, 12239217, 12543708, 15026425]; vanillylmandelate [PMID 17379813, 18621017].
ALPI controls production of 3-methoxy-4-hydroxyphenylglycolaldehyde [PMID 17379813, 18621017]; CMP-N-acetyl-beta-neuraminate(2-) [PMID 1964451, 2249689, 10052592]; CMP-N-glycoloyl-beta-neuraminate(2-) [PMID 1964451, 2249689, 10052592]; choloyl-CoA(4-) [PMID 3741411, 6884990, 10884298, 12239217, 12543708, 15026425]; coenzyme A(4-) [PMID 3741411, 6884990, 10884298, 12239217, 12543708, 15026425]; dihydroxyacetone [PMID 3042787]; taurine [PMID 3741411, 6884990, 10884298, 12239217, 12543708, 15026425]; taurocholate [PMID 3741411, 6884990, 10884298, 12239217, 12543708, 15026425]; vanillylmandelate [PMID 17379813, 18621017].